RSPRY1 (ring finger and SPRY domain containing 1)
Signalling relations curated in SPIKE. Organism: Homo sapiens.

- Interacts with: UBE2D2 (Y2H) [PMID 19549727]; UBE2D3 (Y2H) [PMID 19549727]